4,4'-diaminodiphenylmethane
Mus musculus, Comparative Toxicogenomics Database, MeSH C009505

4,4'-diaminodiphenylmethane results in increased expression of mRNA:
- Aacs, Aass, Abcb1b, Abcb4, Abcb6, Abcc1, Abcc10, Abcd2, Abcg1, Abhd6, Abi1, Ablim2, Acad9, Acadsb, Acat3, Acbd5, Ackr4, Aco1, Aco2, Acot9, Acp1, Acp2, Acp3, Acsl1, Acsl4, Acvr1, Adad1, Adam17, Adam26a, Adam9, Adamdec1, Adarb2, Adcy2, Adcyap1r1, Adgre5, Adgrg3, Adgrl4, Afm, Agmo, Ago1, Ahsa1, Ajuba, Akp3, Akr1b1, Akr1c18, Akr1c20, Akr1c21, Akr1d1, Alas1, Aldh16a1, Aldh1a7, Aldh1l2, Aldh2, Aldh7a1, Aldh8a1, Alg9, Aloxe3, Amot, Amy1, Angptl4, Ankmy2, Anks1, Anks4b, Anp32e, Anxa2, Anxa4, Anxa6, Ap2a1, Ap2a2, Ap3m1, Ap3s1, Ap4m1, Apba1, Aplp2, Apoa4, Apobec1, Apobec3, Apoc2, Aqp2, Araf, Arfgap2, Arfip2, Arhgap1, Arhgap25, Arhgef28, Arih2, Arl10, Arl8b, Armcx3, Art1, Asb13, Ascl1, Asph, Aspm, Atad3a, Atp11a, Atp13a2, Atp5f1e, Atp5pf, Atp5po, Atp6ap1, Atp6ap2, Atp6v1h, Azi2, Baat, Bag3, Bak1, Banf1, Barx2, Bbx, Bcam, Bcl2l2, Bco2, Bdh1, Becn1, Bicc1, Bid, Birc5, Bloc1s5, Bmp10, Bmp15, Bmp2, Bmp2k, Bmper, Bmpr1a, Bmpr2, Bms1, Bnip3l, Bpifb6, Brd4, Brf1, Brwd1, Btbd1, Btc, Bub3, Bzw1, C1d, C2, C3, C8a, C9, Cab39, Cacna2d2, Cacnb3, Cacng6, Cadm1, Cadm4, Calr, Calu, Cap1 (PMID 18648102)
- Capn10, Capn12, Capza2, Ca11, Ca14, Ca2, Carf, Cav2, Cav3, Cavin1, Cblc, Ccl2, Ccl25, Ccl9, Ccnb2, Ccndbp1, Ccng1, Ccng2, Ccnl2, Ccr4, Ccr9, Cd14, Cd209c, Cd274, Cd36, Cd38, Cd44, Cd48, Cd81, Cd9, Cd99l2, Cdc20, Cdc7, Cdh2, Cdh3, Cdk2ap1, Ceacam1, Cebpz, Cenpe, Cep43, Cert1, Ces1g, Ces1f, Cfb, Cfh, Cflar, Chil3, Chl1, Chordc1, Chrm1, Chst3, Cirbp, Cish, Cit, Ckm, Ckmt1, Cks1b, Clcc1, Clcnkb, Cldn1, Clec2h, Clk2, Cln3, Clock, Clpx, Cnot2, Cnr2, Col13a1, Comp, Copa, Copb1, Copg1, Cops8, Cox5b, Cox6b2, Cradd, Crcp, Creb1, Cry2, Cryaa, Crygs, Csnk2b, Cspg4, Csrp3, Ctla4, Ctnna2, Ctnnb1, Ctr9, Ctse, Ctsj, Cttn, Cuzd1, Cxcl14, Cxcl9, Cxcr6, Cyb561, Cyp1a1, Cyp26a1, Cyp2b9, Cyp2c39, Cyp3a13, Cyp51, Dcaf5, Dctd, Ddx1, Ddx5, Ddx6, Decr1, Decr2, Defb13, Defb2, Denr, Dgat2, Dgka, Dguok, Dio1, Dlg1, Dmd, Dnai1, Dnaja4, Dnajb4, Dnajc28, Dnajc5, Dnase1l3, Dnm1, Dnm1l, Dnmt3a, Dock3, Dppa5a, Dpyd, Dqx1, Dsc1, Rcn1, Dsc2, Dse, Dsg2, Dsg4, Dtx1, Dtx2, Dtx4, Dtymk, Dusp11, Dusp15, Dyrk1a, Dyrk3, E2f2, Ear6, Ebna1bp2, Ech1, Eci1, Eef1b2 (PMID 18648102)
- Efhd2, Egfl8, Egfr, Egr1, Ehhadh, Lbp, Eif2s1, Eif2s3x, Eif3a, Eif3h, Eif4a1, Eif4b, Eif4g2, Eloa, Elovl2, Elovl6, Emilin3, Eml3, Ensa, Entpd3, Entr1, Epas1, Epb41l5, Epb42, Eps8, Epyc, Erdr1x, Erlin2, Ero1b, Errfi1, Exosc1, Exosc8, Exph5, Ext2, F2r, F5, F8, Fabp4, Faim, Farsb, Fas, Fasl, Fbln5, Fbxo3, Fbxo46, Fcgr2b, Fcgr4, Fech, Fer, Ferd3l, Fgb, Fgd4, Fgd5, Fhit, Fhl2, Fkbp1b, Fkbp4, Fkbp5, Fkbp9, Flii, Flot1, Fmo1, Foxo1, Fras1, Frmd4b, Frmd8, Frzb, G6pc1, Gabpa, Gabpb2, Gal3st1, Galk2, Galnt1, Galnt11, Galnt2, Galnt4, Gas1, Gast, Gatm, Gbe1, Gcc1, Gcgr, Gck, Gckr, Gdap2, Gdf2, Gdf5, Ghrl, Gigyf1, Gja1, Gja4, Gja5, Gk, Gla, Glra1, Gm2a, Gmpr2, Gng2, Gnpda2, Golga4, Golim4, Gorasp2, Gpatch4, Gpbp1, Gpc1, Gpc4, Gpc5, Gpnmb, Gpr132, Gpr18, Ackr5, Gpr85, Gpsm2, Gpt2, Gpx6, Grb10, Grem1, Grhl2, Gria4, Grin2a, Grm6, Gspt2, Gss, Gsta4, Gtf2i, Gtf2ird1, Gucy1b2, Gzf1, H1f3, H1f9, H2az1, H2bc11, H2bc15, H2bc26, H2bc8, H2bc9, H2-Ob, H2-Q1, H2-Q2, H2-T10, H2-T23, H3c7, H4c14, H6pd, Hadh, Hadhb, Hal, Hao2, Hax1, Hba-a1, Hc (PMID 18648102)
- Hdlbp, Herpud1, Zdhhc17, Hivep1, Hmbs, Hmgb1, Hmgb3, Hmgcs1, Hmgn2, Hmmr, Hnf4a, Hnrnpa1, Hnrnpa2b1, Hnrnpa3, Hnrnph1, Hnrnpr, Hnrnpu, Hook3, Hp1bp3, Hs6st3, Hsbp1, Hsd17b4, Hsd17b7, Hsd3b1, Hsd3b4, Hsd3b6, Hsf2, Hsp90ab1, Hsp90b1, Hspa4, Hspa4l, Hspb2, Hspe1, Htatsf1, Ice2, Icos, Icosl, Idh3b, Idi1, Ifit1, Ifna5, Ift122, Igf2bp1, Igfbp3, Ighmbp2, Igsf8, Igtp, Ik, Ikbkg, Ikzf2, Il16, Il17c, Il17f, Il18bp, Il1f10, Il1r1, Il1r2, Il20, Il2rb, Il6ra, Impact, Incenp, Ing2, Ints7, Irag2, Irf5, Irf6, Irf9, Isca1, Isg20, Itm2c, Itsn2, Jchain, Kcnj12, Kcnj16, Kcnq1, Kcns2, Kdm5b, Kif3b, Kifc1, Kir3dl1, Kir3dl2, Klf15, Klf2, Klk1b7-ps, Klra21, Klra7, Klre1, Kpna2, Kpna3, Kpnb1, Krt15, Krt23, Krt75, Krtcap3, Lamp1, Lamp2, Lancl1, Laptm4b, Laptm5, Lce1m, Lcn3, Lgals3bp, Lgals4, Lgals8, Lhb, Lhfpl2, Lilra6, Litaf, Lix1, Lmx1a, Lnx2, Loxl1, Lpar6, Lpin1, Lrig1, Lrpap1, Lsm10, Lsp1, Luc7l, Ly6a, Ly6d, Ly6f, Ly96, Lyl1, Lysmd1, Lyz1, Lyz2, Lyzl1, Lzic, Mad2l1, Maea, Magel2, Magoh, Mal, Man1a, Man2b2, Map2k6, Map2k7, Mapk1, Mapk8, Mapkapk5, Mapre2, Mapre3, Mark3, Mbl2, Mcfd2, Mcl1, Mcm6, Mdm2 (PMID 18648102)
- Mdm4, Mecp2, Med21, Med24, Med4, Megf6, Meig1, Mela, Mep1a, Metap1, Mettl16, Slc72a1, Mia2, Mip, Mlxipl, Mmp10, Mmp19, Mob1a, Mocs2, Morf4l2, Mpdz, Mrc1, Mre11a, Mrpl24, Mrpl32, Mrpl39, Mrps18b, Mrps2, Mta1, Mtmr12, Mtmr3, Mtmr6, Mtmr7, Mtpap, Mtss1, Mttp, Musk, Mvd, Mybbp1a, Myc, Mycbp, Mycn, Myh9, Myl10, Myl6, Myo10, Myo1b, Myo1e, Myrip, Myt1l, Naa38, Nadk, Nampt, Nanos3, Nars1, Nav1, Nbeal1, Nbr1, Ncdn, Nucleolin, Ncoa4, Ndfip2, Ndrg1, Ndufaf1, Ndufb5, Ndufs2, Neil1, Neo1, Neu2, Nexn, Nfx1, Nfya, Ngb, Nherf2, Nherf4, Nhlh1, Nin, Ninj2, Nkx6-2, Nlrp4c, Nop2, Nolc1, Nop53, Nqo2, Nr0b2, Nr1i2, Nr4a2, Nrarp, Nrdc, Nrgn, Nrxn1, Nudc, Nudcd3, Nudt12, Nudt13, Nudt15, Nup42, Nus1, Nusap1, Nxph3, Oas1a, Oat, Opa1, Optc, Or10a3b, Or10a4, Or10aa3, Or10c1, Or10d1, Or10d4b, Or10j7, Or10x4, Or11g24, Or11j4, Or12d13, Or12e8, Or13d1, Or14a259, Or14c39, Or1j18, Or2a14, Or2a51, Or2a57, Or2a7, Or2t26, Or4a70, Or4f14d, Or4f58, Or4m1, Or51a39, Or51a42, Or51a43, Or51e1, Or51t4, Or52ae9, Or52b3, Or52h9, Or52r1, Or5bw2, Or5k14, Or5m13b, Or5t18, Or5w12, Or6c1b, Or6p1, Or6z1, Or7g27, Or7g35, Or8b1c, Or8b1d (PMID 18648102)
- Or8c8, Or8s2, Or8u9, Or9i2, Or9m2, Or9q2, Or9s13, Orm1, Orm2, Osgep, Ovch2, Oxgr1, Oxr1, P2rx4, P2ry13, P3h1, Pabpc4, Padi4, Paics, Paip1, Pak4, Panx1, Panx3, Papola, Papss2, Parp1, Pax6, Pcbp2, Pcdhb9, Pcdhga5, Pced1a, Pcm1, Pcyox1, Pdcd4, Pde4a, Pdha1, Pdia4, Pdk2, Pdpn, Pea15a, Pecam1, Pfn3, Pgf, Pgk1, Phkg2, Phlda1, Phospho2, Phtf1, Pi4k2b, Pias2, Pias3, Picalm, Piga, Pigh, Pigk, Pigr, Pik3ca, Pik3cd, Pim1, Pitpnm1, Pkdrej, Pkm, Pknox1, Plcb3, Pld1, Plekha7, Plod2, Plod3, Plpp1, Plscr2, Plxnb1, Pml, Pnlip, Pnrc2, Pofut1, Pold3, Pole3, Polg, Polr1b, Pomt1, Pon2, Pop1, Pou2f1, Pou3f2, Pou3f4, Ppic, Ppid, Ppm1l, Ppp1r10, Ppp1r3f, Ppp2ca, Ppp2r5a, Ppp2r5b, Ppp3ca, Ppp3r1, Ppp5c, Ppp6c, Ppt1, Pramel12, Prc1, Prdm16, Prep, Prim2, Prkd1, Prkd3, Prkra, Prm3, Prmt5, Prom1, Prom2, Prpf38b, Prps2, Prrx1, Prss34, Psca, Psen1, Psma4, Psmc3ip, Psmc4, Psmd12, Pspc1, Ptbp3, Ptch1, Ptcra, Ptk2b, Ptk7, Ptma, Ptp4a1, Ptpa, Ptpn22, Ptprr, Pum2, Pus10, Pvr, Pxk, Pycr2, Pygb, Pygl, Ppa1, Qki, Qrfp, Qrich1, Rab12, Rab18, Rab35, Rab40c, Rab5b, Rabl3, Rad23b, Rad51d (PMID 18648102)
- Rad52, Raet1b, Raet1c, Ranbp1, Rangrf, Rasa2, Rb1cc1, Rbak, Rbbp4, Rbbp5, Rbbp7, Rbbp9, Rbm10, Rbm17, Rbm18, Rchy1, Rcn2, Rdh10, Rela, Resp18, Rexo4, Rfk, Rfwd3, Rfx1, Rfxap, Rgr, Rgs18, Rgs19, Rhag, Rhbdf1, Rhob, Rhoj, Rhot1, Rhpn1, Rida, Rigi, Rint1, Ripk1, Ripk2, Rnd3, Rnf141, Rnf26, Rngtt, Rnpep, Robo2, Rock2, Rorc, Rpa1, Rpe, Rpl10a, Rpl12, Rpl14, Rpl24, Rpl32, Rpl4, Rpl9, Rpp30, Rps18, Rps20, Rps27a, Rps6, Rps6ka5, Rpusd2, Rrm2, Rrs1, Rsu1, Rtkn, Rwdd1, Rxra, S100a10, S100a11, S100a5, Saa4, Sall1, Sall4, Samhd1, Sart1, Sbds, Scn4a, Scp2, Sdf2l1, Sec13, Sec22a, Sec23b, Sec61a1, Sel1l, Selenbp2, Selenon, Sema7a, Sephs2, Serinc1, Serp1, Serpina3n, Sfmbt1, Sfswap, Sftpc, Sgca, Sgk3, Sgpl1, Sgpp1, Sh3bgrl, Sh3bp4, Sh3bp5, Sh3gl1, Shcbp1, Shoc2, Siae, Siah1a, Slc16a1, Slc16a8, Slc22a2, Slc23a3, Slc25a20, Slc25a3, Slc26a1, Slc27a1, Slc29a3, Slc30a7, Slc37a4, Slc39a14, Slc3a2, Slc40a1, Slc5a4a, Slc5a8, Slc6a6, Slc7a2, Slco1a1, Slco1a4, Slit1, Slk, Slx, Smad1, Smarcal1, Smarce1, Smc1a, Smc2, Smpd1, Smpdl3a, Sntb1, Sntg2, Snx10, Snx6, Socs5, Sod1, Sorcs3, Sord, Sort1, Sox13, Sox18, Spag4 (PMID 18648102)
- Spart, Speer3, Spast, Spink1, Spire2, Sprr3, Sptbn4, Sqle, Srd5a1, Srd5a3, Srp19, Srp9, Srsf10, Srsf5, Srsf6, Ssbp2, Sspn, Sspo, Ssrp1, Sstr2, St3gal5, St6galnac3, St6galnac5, St6galnac6, St7, Stag2, Stag3, Stam, Stam2, Stat2, Stip1, Stk10, Stk25, Stk32b, Stk32c, Stmn1, Stt3a, Stx12, Styx, Sugp2, Supt4a, Sval2, Svs4, Syt12, Syt9, Sytl2, Tab2, Taf1c, Taf7l, Tagln, Tapbp, Tarbp2, Tat, Tbc1d23, Tbc1d8, Tbcb, Tbl1x, Tbrg3, Tc2n, Tcea3, Tceal9, Tcf3, Tcf7, Tcirg1, Tcp1, Drc5, Tdh, Tead1, Tenm1, Terf1, Tfec, Tgfbr2, Tgif1, Tgm1, Thap4, Tiaf2, Timm10, Timm8a1, Tirap, Tjp2, Tle3, Tlr12, Tm9sf2, Tm9sf3, Tmed2, Tmem14c, Tmem18, Tmem19, Tmem209, Tmlhe, Tmod4, Tmx1, Tnfrsf11a, Tnfrsf11b, Tnfsf10, Tob1, Tollip, Tomm20, Top3a, Top3b, Tpbg, Tpp2, Tram1, Trem2, Trib1, Trib2, Trim17, Trim30a, Trip10, Trip4, Trp53inp1, Trpc3, Trpc5, Trpm5, Trpm8, Tsc22d3, Tsen34, Tslp, Tspan7, Tssk6, Ttc5, Ttyh2, Tuft1, Twnk, Txndc17, Txndc2, Txndc5, U2af2, Uap1, Ubb, Ube2z, Ubfd1, Ubl4a, Ubqln1, Ubr1, Uggt1, Ugt3a2, Ugt8a, Unc50, Upk3a, Upp2, Usp12, Usp54, Uvrag, Uxs1, Vamp2, Vars2, Vim, Vmn1r192, Vmn1r28 (PMID 18648102)
- Vmn1r29, Vmn1r44, Vmn1r76, Vps28, Vps29, Vps33b, Vps37c, Vps41, Vwc2l, Wac, Wbp2, Wdr1, Wdr11, Wdr36, Wfdc1, Wsb1, Xcl1, Xk, Xpr1, Xrcc5, Ykt6, Ythdf2, Ywhaz, Zbtb22, Zbtb7b, Zdhhc1, Zdhhc14, Zdhhc6, Zeb2, Zfp108, Zfp110, Zfp113, Zfp128, Zfp207, Zfp260, Zfp296, Rnf114, Zfp334, Zfp36l2, Zfp40, Zfp609, Zfp638, Zfp68, Zfp764, Zmym1, Zmynd8, Zscan2 (PMID 18648102)

4,4'-diaminodiphenylmethane results in decreased expression of mRNA:
- Abat, Abcc6, Abhd14a, Abhd16a, Abi2, Abi3, Ablim1, Abraxas1, Acacb, Acbd4, Acot3, Acox2, Acss2, Actr8, Actrt2, Acvr2b, Acvrl1, Acy1, Acyp1, Adam2, Adam23, Adam32, Adam7, Adamts2, Adck1, Adgrb3, Adh5, Adra1a, Agpat1, Ahcy, Akr7a5, Alad, Aldh1a2, Alg11, Amd1, Amd2, Amfr, Ammecr1, Anapc11, Anapc13, Anapc2, Angpt2, Anxa9, Ap1s2, Ap3d1, Ap3s2, Apbb1ip, Apobr, Aptx, Aqp9, Ar, Arhgap24, Arhgap32, Arhgef18, Arl8a, Arpc1b, Art3, Asap1, Asb14, Asb5, Asb7, Asic1, Atf4, Atg10, Atoh7, Atp13a1, Atp1b3, Atp5if1, Atp5mc1, Atp6v0a1, Atpaf1, Atrn, Atxn2, Axl, Csrnp1, B3galt1, B9d1, Bag2, Bambi, Bard1, Barx1, Batf, Batf2, Bcar1, Bcar3, Bcl6b, Bend7, Bglap2, Bik, Blcap, Bpifc, Brd7, Btbd3, C1qb, C6, Cabyr, Calm1, Camk2b, Camk2g, Ca3, Casc3, Caskin2, Casp3, Casq2, Catsper4, Cbx2, Cbx8, Ccdc12, Ccdc120, Ccdc38, Ccdc51, Ccdc9, Ccdc90b, Ccdc97, Ccl27a, Ccn4, Ccn5, Ccnd1, Ccnd3, Ccrl2, Cd2, Cd3d, Cd40, Cd8b1, Cdc16, Cdc34, Cdc6, Cdh24, Cdh7, Cdipt, Cdk16, Cdk18, Cdkal1, Cdkn1c, Cdkn2b, Cds1, Cebpd, Celsr1, Cemip2, Cenpx, Arap1, Cep131, Cers2, Cers5, Ces1c, CES2, Cetn3, Cfap20, Cfd, Chek2 (PMID 18648102)
- Chodl, Chrnb2, Chtf18, Ckmt2, Ercc8, Cks2, Cldn3, Clec2i, Clk3, Clp1, Clstn1, Clstn2, Clstn3, Cmtm8, Cnih1, Cnnm4, Cnot6l, Cntnap4, Coa4, Col18a1, Col4a5, Col6a1, Coq8a, Cort, Cox10, Cox7a1, Cox7b, Cp, Cpne3, Cpxm2, Cr2, Crtam, Cryge, Cryzl1, Csad, Csf3r, Prl3d1, Csnk1a1, Csnk1g2, Csnk2a1, Cstb, Cstf1, Ctdnep1, Ctnnbip1, Cxcl1, Cxcl2, Cyp11a1, Cyp27a1, Cyp46a1, Cyp4a12b, Cyp4a14, Cyp4a31, Cyp4v3, Cyp8b1, Daam1, Dact2, Dad1, Dapp1, Daxx, Dcaf12l1, Dclre1b, Dctn3, Dctpp1, Ddx28, Ddx52, Defa5, Defb35, Dexi, Dgcr2, Dgcr6, Dhps, Dhrs3, Dhrs4, Dhx35, Dhx36, Dio3, Dkk4, Dlat, Dlg3, Dlk2, Dlst, Dnajb7, Dnajc12, Dnajc15, Dnase2b, Dock2, Dolk, Dph1, Dsc3, Dusp1, Dusp19, Dusp7, Dxo, Dync2li1, E2f4, Eapp, Ece1, Efcab7, Efnb2, Egf, Ehd2, Ehd3, Ehmt1, Ehmt2, Eif2b2, Eif4e, Ell, Elp3, Emc9, Emd, Enah, Epb41l4a, Epha1, Ephx2, Eps15l1, Erg, Esr2, Etnppl, Etv2, Exoc3, Exosc4, Extl3, Eya4, F2rl3, F3, Fabp2, Fam120c, Fau, Fbxl15, Fbxl6, Fbxo16, Fbxo22, Fbxo32, Fcer1a, Fcer1g, Fcgr3, Fdps, Fdxr, Fem1a, Fem1c, Fgf11, Fgf16, Fign, Fkbp14, Fkbp3, Fktn, Flywch2, Fmo3, Fnbp1, Foxa2 (PMID 18648102)
- Foxe1, Foxk1, Foxo3, Fpr2, Frat1, Frat2, Frs3, Fst, Furin, Fus, Fzd6, G0s2, Gabrg2, Gabrr1, Gadd45g, Galm, Galnt3, Gamt, Gas5, Gba2, Gbp3, Gemin2, Gemin7, Gfer, Ggct, Ghrh, Gins4, Gipc2, Gjd3, Glcci1, Glis2, Gltp, Glul, Gna11, Gnb1l, Gng11, Gopc, Gp9, Gpat3, Gpld1, Gpm6b, Gpr108, Gpr19, Gpr84, Gpsm3, Gpx1, Gpx4, Gpx5, Grk6, Grm1, Gse1, Gsn, Gstm1, Gstm2, Gstm6, Gstt1, Gstz1, Gtf2a2, Gtf3c1, Gtf3c5, Gtf3c6, Gtpbp6, Gucy2e, Gulo, Gusb, Gzmf, H13, H1f5, H2-Aa, H2ac1, H2ac22, H2bc18, H2-DMb2, H2-Ea, H2-M11, H2-Q10, Habp2, Hand2, Hars2, Havcr1, Hbb-bh1, Hbb-y, Hbp1, Hcfc1r1, Hdac10, Hdac3, Helb, Hemgn, Hemk1, Hes6, Hexa, Hint1, Hipk2, Hivep2, Hivep3, Hmga1, Hmga2, Hmox1, Hnrnpab, Homez, Hopx, Hoxd3, Hpd, Hpgds, Hprt1, Hps3, Hrh1, Hs6st1, Hsd17b1, Hsf4, Hspa12a, Htr1b, Hydin, Id1, Ifi203, Ifitm5, Ifna4, Ift22, Igf1r, Igfbp6, Il11, Il12b, Il13, Il18, Immp1l, Immp2l, Inhbe, Ins1, Ipo4, Irak1bp1, Irf2, Irx4, Prss29, Itga6, Itpka, Ivd, Jade1, Jph2, Kbtbd2, Kbtbd3, Kbtbd4, Kcnd1, Kcne1, Kcnf1, Kcnh2, Kcnip1, Kcnk3, Kcnrg, Kctd5, Keap1 (PMID 18648102)
- Keg1, Kif13a, Klf10, Klhdc7a, Klhl22, Klhl8, Klk1b26, Klk1b27, Klk7, Klrc1, Kpna6, Krt5, Krt7, Krt8, Krtap12-1, Krtap6-1, Lactb, Lactb2, Lad1, Lalba, Lamb2, Lamb3, Eif2d, Lhx3, Limk1, Llgl1, Lman1, Sh2b3, Lrba, Lrp10, Lrp4, Lrrc10, Lrrc20, Lrsam1, Lsm2, Lsm5, Lsr, Ltb, Luzp1, Ly75, Lyar, Macroh2a1, Magea5, Magee1, Magi1, Map1lc3b, Mapk11, Mapre1, Marchf7, Mark4, Masp1, Mat2b, Matk, Matn3, Mboat1, Mcoln3, Med15, Med16, Med30, Mef2c, Mfn1, Mfng, Mgat3, Mgst1, Mif, Mllt6, Mlx, Mogat1, Mpg, Mpl, Mpz, Mras, Mrgprh, Mrpl1, Mrpl13, Mrpl14, Mrpl16, Mrpl18, Mrpl22, Mrpl30, Mrpl34, Mrpl43, Mrpl45, Mrpl48, Mrpl52, Mrpl53, Mrpl54, Mrpl55, Mrpl57, Mrpl58, Mrpl9, Mrps15, Mrps25, Mrps30, Mrps33, Mrps35, Mrps5, Msh2, Msra, Mta2, Mtf1, Mtf2, Mtnr1b, Mtrr, Fam89b, Mup4, Mutyh, Mvk, Mx1, Mxd3, Mxd4, Mycs, Myg1, Mylpf, Myo18a, Myom1, Naa10, Naglu, Nap1l4, Napa, Napb, Ncf4, Nck1, Nck2, Ndst1, Ndst3, Ndufa13, Ndufa5, Ndufb3, Ndufb7, Ndufs5, Nedd8, Nelfcd, Nelfe, Nes, Nfat5, Nfatc1, Nfe2l2, Nfia, Nfic, Nfix, Nicn1, Nid2, Nipsnap2, Nisch, Nit1, Nktr, Nlgn2, Nme2, Nme3 (PMID 18648102)
- Nme5, Noc3l, Nol3, Nox4, Noxa1, Npc1, Npepl1, Npm1, Nr1h4, Nr1i3, Nr4a3, Tec, Nr5a2, Nrg4, Nrip1, Nrtn, Nsdhl, Nsmce3, Nt5c, Ntan1, Ntsr1, Nudt1, Nudt16, Nudt3, Nudt8, Nup210, Nup58, Odf2, Ofd1, Oit3, Olig2, Omd, Onecut2, Opn4, Or10aa1, Or10al7, Or10g1, Or10g3, Or11g25, Or11h7, Or13a18, Or1o4, Or2a52, Or2ag1, Or2b2b, Or2w4, Or3a1c, Or4c31, Or4f47, Or51b6b, Or51f23b, Or5c1, Or5l13, Or5l14, Or5m10, Or5t17, Or6a2, Or6c33, Or6c74, Or6n1, Or7d9, Or7g28, Or7g30, Or8b1b, Or8b50, Or8b57, Or8c17, Or8g21, Or8g26, Or8k33, Or8k3b, Or8s5, Osbpl2, Osbpl5, Otos, Oxct2a, P2ry12, P4hb, Pabpn1, Prdx1, Pak2, Palmd, Pam, Pam16, Pank2, Parp12, Pbxip1, Pcbd1, Pcdhb1, Pcnt, Pcolce2, Pcsk4, Pcx, Pdcd2, Pdcd5, Pde1b, Pde4b, Pde4d, Pde7a, Pdhb, Pex11g, Pf4, Pfdn1, Pfdn2, Pgap6, Pggt1b, Pgp, Phb1, Phf7, Phf8, Phlda2, Pi4k2a, Pign, Pigp, Pigyl, Pik3ap1, Pitx3, Pkhd1l1, Pkp1, Pla2g12a, Plagl2, Plaur, Plcd4, Plcg1, Plec, Plekhf1, Plekhm1, Plp2, Plpp3, Plxna1, Pmf1, Pogk, Pold2, Poldip2, Polr1d, Polr2k, Polr3d, Pop7, Pou6f1, Ppara, Ppih, Ppil3, Ppp1r14d, Prap1, Prdx6, Prh1, Prkab1, Prkaca, Prkar1a, Prkcd, Prkce (PMID 18648102)
- Prkcz, Prkrip1, Prl2a1, Prl7c1, Prl8a1, Prmt2, Prnp, Prorsd1, Prpf39, Prss22, Prtn3, Psap, Psg16, Psg17, Psma3, Psmb3, Psmb7, Psmc1, Psmc2, Psmd10, Pstk, Ptbp1, Ptges2, Ptpn21, Ptpro, Pura, Pwp2, Pxn, Rac2, Rad50, Rad54l2, Rai1, Rala, Ralgps1, Ramp1, Rapgef1, Rara, Rasgrp3, Raver1, Rbbp6, Rbks, Rbm14, Rbm3, Rbm38, Rbm4, Rbm43, Rbms2, Rbpms, Rcc1l, Rcn3, Rcor3, Rdh1, Rdh11, Rdh5, Reep6, Reg3d, Reg3g, Renbp, Rep15, Repin1, Rerg, Rev1, Rexo1, Rfc4, Rgs1, Rgs12, Rgs14, Rgs17, Rhd, Rhobtb2, Rhobtb3, Rhpn2, Rilpl2, Rims2, Rnaseh2c, Rnf186, Rnf220, Rnf8, Rom1, Romo1, Rph3al, Rpia, Rpl10, Rpl11, Rpl13a, Rpl19, Rpl23, Rpl26, Rpl27, Rpl28, Rpl31, Rpl36, Rpl37a, Rpl38, Rpl3l, Rpl7a, Rplp0, Rplp1, Rpn2, Rpp40, Rps11, Rps13, Rps14, Rps15a, Rps17, Rps24, Rps26, Rps27l, Rps28, Rps29, Rps6ka3, Rps6kb1, Rpusd1, Rrp1, Rsph1, Rsph3a, Rtn4rl1, Rtn4rl2, Runx3, Rxrg, S1pr2, Saa3, Sbp, Sc5d, Scg5, Scx, Sdad1, Sdccag8, Sdf2, Sebox, Sec14l4, Sec61g, Selenok, Sem1, Sema6a, Sema6b, Senp1, Septin2, Serinc3, Serpina3m, Serpina5, Serpinb9d, Serpinf2, Sertad2, Setd4, Sf3a1, Sf3b1, Sfmbt1, Sfxn2, Sfxn5 (PMID 18648102)
- Sh2d3c, Sh3bp2, Sh3glb2, Shroom1, Sik2, Stil, Sin3a, Sirt2, Six2, Slc12a6, Slc13a1, Slc13a2, Slc17a3, Slc18a1, Slc1a5, Slc22a1, Slc25a10, Slc25a14, Slc25a28, Slc25a29, Slc26a3, Slc28a3, Slc30a8, Slc36a3, Slc38a4, Slc39a1, Slc39a3, Slc39a4, Slc5a3, Slc6a12, Slco3a1, Slco6b1, Smad7, Smarcd1, Smc6, Snrpn, Smox, Sms, Smyd4, Snai2, Snai3, Snapc2, Snn, Snph, Snrpd1, Snrpg, Sntg1, Snx16, Socs3, Son, Sorcs1, Sos1, Sox4, Sox8, Sox9, Sp1, Sp2, Sparc, Spi1, SPIN, Spr, Spry2, Sptlc2, Sqor, Sra1, Srebf1, Srms, Srpk3, Srrm1, Ssr4, Stambp, Stard5, Stc1, Whr1, Stoml2, Stra6, Stx1b, Suclg1, Sun2, Surf4, Surf6, Susd2, Susd4, Sval1, Svbp, Syf2, Synj2, Synj2bp, Synrg, Syt10, Syt2, Tab1, Tab3, Taf12, Taf13, Taf1b, Taf1d, Taldo1, Taok3, Tbc1d13, Tbc1d7, Tbcc, Tbce, Tbx3, Tcf15, Tcl1b2, Tcof1, Tcstv3, Tdg, Tectb, Tekt1, Tent2, Terf2, Terf2ip, Tes, Tesc, Tex261, Tfcp2, Tff2, Tfpi, Tfr2, Thap11, Thap7, Thsd1, Timm17a, Timm8b, Timp2, Tle6, Tlr5, Tm6sf2, Tmbim6, Tmem139, Tmem37, Tmem87a, Tmie, Tnfrsf12a, Tnfrsf1a, Tnfrsf23, Top1, Top2b, Tpcn1, Tpd52l2, Tpi1, Tpsb2, Tpt1, Traf5, Traf6, Trappc2, Trf, Trib3 (PMID 18648102)
- Trim11, Trim13, Trim24, Trpc2, Trpt1, Tsga10, Tspan10, Tspan31, Tst, Ttll1, Tuba1a, Tuba1c, Tuba3b, Tuba8, Tubd1, Tulp2, Txnl4a, Txnrd1, Uaca, Ubc, Ube2d3, Ube2e1, Ube2l6, Ube3b, Ube4a, Ubl5, Ubxn6, Uckl1, Ugcg, Ugdh, Ugp2, Uhrf2, Unc119, Unc5b, Upp1, Uqcr11, Usp4, Usp47, Vamp3, Vamp5, Vapb, Vcl, Vgll4, Vhl, Vkorc1, Vmn1r201, Vmn1r231, Vmn1r27, Vmn1r50, Vmn1r52, Vmn1r58, Vmn1r-ps103, Vnn1, Vps13c, Vps18, Vps4b, Vstm2l, Vwf, Wdr4, Wdr5b, Wee1, Wnt2, Xbp1, Xlr4b, Xrn2, Zdhhc19, Zdhhc9, Zfand3, Zfhx3, Zfhx4, Zfp109, Zfp11, Zfp112, Zfp120, Zfp148, Zfp212, Zfp239, Zfp30, Zfp353-ps, Zfp354a, Zfp369, Zfp39, Zfp454, Zfp52, Zfp53, Zfp553, Zfp612, Zfp617, Zfp637, Zfp64, Zfp65, Zfpm1, Zfpm2, Zic3, Zkscan5, Znhit2, Zscan21 (PMID 18648102)

4,4'-diaminodiphenylmethane affects the expression of mRNA:
- Acot1, Acsm1, Mapda, Adam23, Adk, Aggf1, Ahcyl1, Aida, Akirin1, Alppl2, Anapc5, Anln, Ap4e1, Ap4s1, Apip, Arg1, Arhgap29, Atl2, Atp5mg, Atp5pd, Atp6v0e, Atp6v1g1, Atp7b, Atp8b1, B4galt4, Bgn, Bola2, Bud31, C4a, Cacna1f, Capza1, Cat, Ccl21a, Cdkn2aip, Cep97, Cers4, Cggbp1, Chaf1b, Chchd1, Clcn6, Cmah, Cnot3, Col26a1, Commd3, Cr1l, Csrp2, Cth, Ctsl, Cul4a, Cyp2d12, Cyp2d26, Dck, Dhrs7, Dhx33, Dnm2, Dusp22, Dut, Dynlrb1, Dynlt1b, E2f5, Ear4, Efemp2, Elavl1, Enpep, Ephb1, Eri2, Farp1, Fgf10, Fmc1, Fundc2, Galnt7, Gnaz, Gng12, Gng5, Gngt2, Gpbar1, Gtf2h4, Gtf2ird2, H2-D4, H3f3a, Hhex, Hsd3b5, Hsd3b7, Hspa9, Hspb8, Hspd1, Hyal1, Ide, Idh1, Ier3ip1, Ifi204, Ifi202b, Ift25, Igf2, Igkv4-81, Il12rb1, Il17re, Ildr1, Ilf3, Ivns1abp, Kif11, Kif20a, Klra2, Krtap19-5, Krtap5-4, Lepr, Lgals1, Lhx6, Llph, Lman1l, Lmo2, Lmo7, Lrp11, Lsm7, Lta4h, Man2a1, Map3k4, Mbtd1, Me1, Med11, Mipep, Mnat1, Mrpl17, Mrpl21, Mrpl23, Mrpl33, Mrpl35, Mrps16, Mrps28, Kdg4, Mrps6, Msl3, Mt1, Mthfsd, Mzf1, Naa38, Nat8f5, Ndrg3, Ndufa1, Ndufa2, Ndufa6, Ndufb4, Ndufs6, Neu3, Nfkbia, Nodal, Nrf1, Nrxn1, Nt5e, Or4c126 (PMID 18648102)
- Or5p80, Or8k25, Pacsin2, Pard3b, Pcsk9, Pdcd10, Pdpk1, Perp, Pigw, Pkp3, Pla2g2e, Plag1, Plcl2, Plekhg3, Pnpo, Polr1h, Pop5, Pphln1, Prdm2, Prelid2, Psma5, Psme2b, Psmg1, Ptgds, Pthlh, Rabgef1, Rad21, Raf1, Rap1gds1, Rbm43, Rbm5, Rbpj, Rbx1, Rcbtb2, Ripk4, Rnf13, Rnf182, Rnf185, Rnls, Rpl21, Rpl30, Rpl36a, Rpl41, Rpp21, Rps12, Rps15, Rps19bp1, Rps25, Rps8, S100a1, S100a13, Satb1, Scd1, Sdhaf3, Sec62, Serf1, Serpina4-ps1, Sh3rf1, Slc17a1, Slc24a5, Slc25a15, Slc25a25, Slc37a2, Slc4a4, Smim11, Snapc5, Snrpe, Sox17, Sptbn1, Srr, Ss18l2, Ssna1, Stard4, Stk38, Strbp, Sugt1, Tas1r1, Tbca, Tenm3, Tert, Timm10, Timm22, Tlr3, Tmc7, Slc9d1, Tmem167b, Tmem182, Tmem203, Tmem218, Tmem80, Tnfsf11, Tnfsf8, Tomm7, Uba52, Uchl5, Ugt2b38, Uqcrq, Usp15, Usp18, Uxt, Vegfa, Vldlr, Wdfy1, Wdr33, Lyve1, Xpa, Ywhag, Zbp1, Zcchc24, Zfp1, Zfp60, Zrsr2 (PMID 18648102)

4,4'-diaminodiphenylmethane results in increased activity of protein:
- Nfe2l2 (PMID 30203046)
